Relations of Homo sapiens TM6SF1 in Comparative Toxicogenomics Database, through Pathway Commons
Pathway Commons computed the links between genes from records about chemicals. Many just mean that two genes share a chemical or a treatment in the cited papers.

TM6SF1 has its expression controlled by NOG [PMID 27188386].
TM6SF1 is affected by 2,2',5,5'-tetrachlorobiphenyl [PMID 36804509]; Arsenic [PMID 25304211]; Arsenic Trioxide [PMID 24356939, 25424538]; CGP 52608 [PMID 28238834]; Dasatinib [PMID 20579391]; Resveratrol [PMID 19167446]; Vitamin E [PMID 19244175]; arsenite(3-) [PMID 22959463]; benzo[a]pyrene [PMID 24356939, 27901495]; bis(2-ethylhexyl) phthalate [PMID 31163220]; cisplatin [PMID 27392435]; coumestrol [PMID 19167446]; cyclophosphamide [PMID 24356939]; cyclosporin A [PMID 22147139]; diazinon [PMID 24356939]; disodium selenite [PMID 24383545]; dorsomorphin [PMID 27188386]; hexachlorocyclohexane [PMID 24356939]; mono(2-ethylhexyl) phthalate [PMID 36695872]; progesterone [PMID 21795739]; silicon dioxide [PMID 25895662]; sulforaphane [PMID 26833863]; sunitinib [PMID 31533062]; valproic acid [PMID 15901671, 23179753, 24935251, 26272509, 27188386, 28001369 and 1 more]; zearalenone [PMID 25424538].
TM6SF1 is in a complex with RORA.